3-mercaptopropionate dioxygenase
Rhea reaction RHEA:53776

Enzyme classification: EC 1.13.11.91, 3-mercaptopropionate dioxygenase
Equation: 3-sulfanylpropanoate + O2 = 3-sulfinopropanoate + H(+)
Participants:
- 3-sulfanylpropanoate [3-mercaptopropionate]: CHEBI:86386; formula C3H5O2S, charge -1; SMILES O=C([O-])CCS
- O2 [dioxygen]: CHEBI:15379; formula O2, charge 0; SMILES O=O
- 3-sulfinopropanoate [3-sulfinatopropionate]: CHEBI:137673; formula C3H4O4S, charge -2; SMILES O=C([O-])CCS(=O)[O-]
- H(+) [hydron]: CHEBI:15378; formula H, charge 1; SMILES [H+]
Reaction SMILES (left to right): O=C([O-])CCS.O=O>>O=C([O-])CCS(=O)[O-].[H+]
Status: approved, chemically balanced.
Cross-references: MetaCyc RXN-15364

Enzymes curated in Swiss-Prot (1 proteins, 1 organisms):
- Pseudomonas aeruginosa (strain ATCC 15692 / DSM 22644 / CIP 104116 / JCM 14847 / LMG 12228 / 1C / PRS 101 / PAO1): PA2602, 3-mercaptopropionate dioxygenase (Q9I0N5; experimental; PMID:26272617)

Literature: PMID:25307852, PMID:31045343, PMID:19001372, PMID:26878277, PMID:31750652, PMID:27311613, PMID:23354747, PMID:26272617, PMID:26624219
